MNXR105445: EC:3.1.1.13

Reaction: hexadecanoate (MNXM108) + H(+) (MNXM1) + cholesterol (MNXM726122) = cholesteryl hexadecanoate (MNXM730833) + H2O (WATER)
Mass and charge balanced.
Compounds:
- hexadecanoate (MNXM108; chebi:7896), C16H31O2, charge -1, SMILES CCCCCCCCCCCCCCCC(=O)[O-]
- H(+) (MNXM1; mnx:PROTON), H, charge 1, SMILES [H+]
- cholesterol (MNXM726122; chebi:16113), C27H46O, charge 0, SMILES CC(C)CCC[C@@H](C)[C@H]1CC[C@H]2[C@@H]3CC=C4C[C@@H](O)CC[C@]4(C)[C@H]3CC[C@]12C
- cholesteryl hexadecanoate (MNXM730833; chebi:3663), C43H76O2, charge 0, SMILES CCCCCCCCCCCCCCCC(=O)O[C@H]1CC[C@@]2(C)C(=CC[C@H]3[C@@H]4CC[C@H]([C@H](C)CCCC(C)C)[C@@]4(C)CC[C@@H]32)C1
- H2O (WATER; mnx:WATER), H2O, charge 0, SMILES [H]O[H]
EC numbers: 3.1.1.13 (sterol esterase)

The same reaction in each source database:
- BiGG r1172 (EC:3.1.1.13): H+ + Chsterol c + Hexadecanoate (n-C16:0) = H2O H2O + Cholesterol-ester-palm
- BiGG r1173 (EC:3.1.1.13): Chsterol c + H+ + Hexadecanoate (n-C16:0) = H2O H2O + Cholesterol-ester-palm
- VMH r1172: Water + Cholesterol-ester-palm => h + cholesterol + Hexadecanoate (n-C16:0)
- VMH r1173: Water + Cholesterol-ester-palm => h + cholesterol + Hexadecanoate (n-C16:0)
